Higher methylation intensity induced by EBV LMP1 via NFKB/DNMT3b signaling contributes to silencing of PTEN gene
Higher methylation intensity induced by EBV LMP1 via NF-κB/DNMT3b signaling contributes to silencing of PTEN gene. Hong Peng, et al. Oncotarget. 2016 Jun 28;7(26):40025-40037. PMC5129989, F6

The CART2 domain of LMP1 activates the NF-κB signaling pathway, in turn, phosphorylates transcription factor p65. Phosphorylated p65 and p50/p52 complex binds and transactivates the DNMT3b promoter. Elevated DNMT3b expression eventually leads to higher CpG island methylation intensity of PTEN gene. This LMP1-mediated DNMT3b activation can be blocked by NF-κB inhibitor PDTC.

Candidate Homo sapiens genes, from OCR of the figure and alias matching: IK, TRAF2, PTEN
